GAD1 (glutamate decarboxylase 1)
Homo sapiens, PhosphoSitePlus regulatory sites

Protein type: Amino Acid Metabolism - alanine, aspartate and glutamate; Carbohydrate Metabolism - butanoate; EC 4.1.1.15; Lyase; Mitochondrial; Other Amino Acids Metabolism - beta-alanine; Other Amino Acids Metabolism - taurine and hypotaurine
UniProt: Q99259

Modified sites with a known effect (1):
- T91 phosphorylation: RDARFRRtETDFSNL | function: activity, inhibited | PMID 15147202
